Organism: Chaetomium virescens ATCC 26417
Core enzymes: NRPS

Genes, in cluster order
- chaM (Chavir__000004; Chavir_:cds.g4.t1): methyltransferase ChaM
- chaT (Chavir__000006; Chavir_:cds.g6.t1): thioredoxin reductase ChaT
- chaZ (Chavir__000007; Chavir_:cds.g7.t1): transcription factor ChaZ
- chaB (Chavir__000008; Chavir_:cds.g8.t1): cytochrome P450 monooxygenase ChaB
- chaA (Chavir__000008; Chavir_:cds.g8.t1): ABC transporter ChaA
- chaG (Chavir__000010; Chavir_:cds.g10.t1): glutathione S-transferase ChaG
- chaJ (Chavir__000010; Chavir_:cds.g10.t1): dipeptidase ChaJ
- chaK (Chavir__000011; Chavir_:cds.g11.t1): gamma-glutamyl cyclotransferase ChaK
- chaP (Chavir__000011; Chavir_:cds.g11.t1): nonribosomal peptide synthetase ChaP
- chaC (Chavir__000012; Chavir_:cds.g12.t1): cytochrome P450 monooxygenase ChaC
- chaI (Chavir__000013; Chavir_:cds.g13.t1): aminotransferase ChaI
- chaN (Chavir__000014; Chavir_:cds.g14.t1): methyltransferase ChaN

References: PMID 24123808, doi:10.1002/cbic.201300513

The cluster makes chaetocin (FunBGCs FBGC00592).